MAP kinase kinase MKK1/SSP32 (MKK1, YOR231W, UniProt P32490)

Organism: Saccharomyces cerevisiae S288C
EC: 2.7.12.2
General function: signal transduction
Specific function: Involved in a signal transduction pathway that play a role in yeast cell morphogenesis and cell growth. This pathway seems to start by SMP3; then involve the kinase PKC1 that may act on the BCK1 kinase that then phosphorylates MKK1 and MKK2 which themselves phosphorylate the MPK1 kinase.

Pathways
Stress-activated signalling pathways: cell wall stress test 1 (PW007861)

Gene Ontology
Function: protein phosphorylation; signal transduction; pexophagy; ATP binding; cellular bud neck; cytoplasm; cellular bud tip; mating projection tip; regulation of fungal-type cell wall organization; MAP kinase kinase activity; receptor signaling protein serine/threonine kinase activity